Reaction: trans-Zeatin riboside diphosphate + H2O <=> trans-Zeatin riboside monophosphate + Orthophosphate
KEGG reaction R08064

[Equation]
trans-Zeatin riboside diphosphate + H2O <=> trans-Zeatin riboside monophosphate + Orthophosphate

[Compounds]
- H2O (C00001, H2O)
- Orthophosphate (C00009, H3PO4)
- trans-Zeatin riboside diphosphate (C16429, C15H23N5O11P2)
- trans-Zeatin riboside monophosphate (C16430, C15H22N5O8P)

[Substrate-product pairs]
- trans-Zeatin riboside diphosphate / trans-Zeatin riboside monophosphate (RC00002)

[Pathways]
- Zeatin biosynthesis (map00908)
- Metabolic pathways (map01100)
- Biosynthesis of secondary metabolites (map01110)
